MNXR171500: iron(III) salmochelin esterase

Reaction: H(+) + Fe(III)-{N-(2,3-dihydroxybenzoyl)-L-seryl-[N-(C-5-[deoxy-beta-D-glucosyl]-2,3-dihydroxybenzoyl)-L-serine]2} + H2O = N-(2,3-dihydroxybenzoyl)-L-serine + Fe(III)-[N-(C-5-[deoxy-beta-D-glucosyl]-2,3-dihydroxybenzoyl)-L-serine]2
Mass and charge balanced.
EC numbers: 3.1.1.109 (iron(III) salmochelin esterase)

The same reaction in each source database:
- Rhea 60396: Fe(III)-{N-(2,3-dihydroxybenzoyl)-L-seryl-[N-(C-5-[deoxy-beta-D-glucosyl]-2,3-dihydroxybenzoyl)-L-serine]2} + H2O + H(+) = Fe(III)-[N-(C-5-[deoxy-beta-D-glucosyl]-2,3-dihydroxybenzoyl)-L-serine]2 + N-(2,3-dihydroxybenzoyl)-L-serine
